Ortholog: L-2,3-diaminopropanoate---citrate ligase
KEGG ortholog K23372
Symbol: sbnE
EC: 6.3.2.54

## Reactions catalysed
ATP + L-2,3-Diaminopropanoate + Citrate <=> AMP + Diphosphate + 2-[(L-Alanin-3-ylcarbamoyl)methyl]-2-hydroxybutanedioate (R12308)

## Pathways
Biosynthesis of various siderophores (map00975)
Metabolic pathways (map01100)
Biosynthesis of secondary metabolites (map01110)

## Modules
Staphyloferrin B biosynthesis, L-serine => staphyloferrin B (M00875)

## Functional classification
Enzymes > 6. Ligases > 6.3  Forming carbon-nitrogen bonds > 6.3.2  Acid-D-amino-acid ligases (peptide synthases) > 6.3.2.54  L-2,3-diaminopropanoate---citrate ligase

## Cross-references
COG: COG4264

## References
Dale SE et al. Role of siderophore biosynthesis in virulence of Staphylococcus aureus: identification and characterization of genes involved in production of a siderophore. Infect Immun 72:29-37 (2004) doi:10.1128/IAI.72.1.29-37.2004
